MNXR102304: Phosphatidate transport via ABC system (n-C12:0, periplasm)

Reaction: H(+) (MNXM1) [side 1] + ADP (MNXM40333) [side 1] + 1,2-didodecanoyl-sn-glycerol 3-phosphate (MNXM90509) [side 2] + phosphate (MNXM9) [side 1] = ATP (MNXM3) [side 1] + 1,2-didodecanoyl-sn-glycerol 3-phosphate (MNXM90509) [side 1] + H2O (WATER) [side 1]
Mass and charge balanced. Transport between compartments.
Compounds:
- H(+) (MNXM1; mnx:PROTON), H, charge 1, SMILES [H+]
- ADP (MNXM40333; chebi:456216), C10H12N5O10P2, charge -3, SMILES NC1=NC=NC2=C1N=CN2[C@@H]1O[C@H](COP(=O)([O-])OP(=O)([O-])[O-])[C@@H](O)[C@H]1O
- 1,2-didodecanoyl-sn-glycerol 3-phosphate (MNXM90509; biggM:pa120), C27H52O8P, charge -1, SMILES CCCCCCCCCCCC(=O)OCC(COP(=O)([O-])O)OC(=O)CCCCCCCCCCC
- phosphate (MNXM9; chebi:43474), HO4P, charge -2, SMILES [H]OP(=O)([O-])[O-]
- ATP (MNXM3; chebi:30616), C10H12N5O13P3, charge -4, SMILES NC1=NC=NC2=C1N=CN2[C@@H]1O[C@H](COP(=O)([O-])OP(=O)([O-])OP(=O)([O-])[O-])[C@@H](O)[C@H]1O
- H2O (WATER; mnx:WATER), H2O, charge 0, SMILES [H]O[H]

The same reaction in each source database:
- BiGG PA120abcpp (Phosphatidate transport via ABC system (n-C12:0, periplasm)): ADP C10H12N5O10P2 [cytosol] + H+ [cytosol] + Phosphate [cytosol] + 1,2-didodecanoyl-sn-glycerol 3-phosphate [periplasm] = ATP C10H12N5O13P3 [cytosol] + H2O H2O [cytosol] + 1,2-didodecanoyl-sn-glycerol 3-phosphate [cytosol]
- ModelSEED rxn09053 (phosphatidate transport via ABC system (n-C12:0, periplasm); PA120abcpp; phosphatidate transport via ABC system (n-C12:0)): H2O [inside] + ATP [inside] + 1,2-didodecanoyl-sn-glycerol 3-phosphate [inside] = ADP [inside] + Phosphate [inside] + H+ [inside] + 1,2-didodecanoyl-sn-glycerol 3-phosphate [outside]
